# BERGMANN_N-YDA_DN

Organism: Arabidopsis thaliana
Source: PlantGSEA

Down regulated in ?N-YDA (Table S3 (A) PubmedID:15178800)

Stomata are epidermal structures that modulate gas exchange between a plant and its environment. During development, stomata are specified and positioned nonrandomly by the integration of asymmetric cell divisions and intercellular signaling. The Arabidopsis mitogen-activated protein kinase kinase kinase gene, YODA, acts as part of a molecular switch controlling cell identities in the epidermis. Null mutations in YODA lead to excess stomata, whereas constitutive activation of YODA eliminated stomata. Transcriptome analysis of seedlings with altered YODA activity was used to identify potential stomatal regulatory genes. A putative transcription factor from this set was shown to regulate the developmental behavior of stomatal precursors

Genes (106):
AT3G51450, AT1G51620, AT1G44760, AT1G50060, AT1G10585, AT1G33055, AT4G01700, FLS2, AT3G16670, SEP3, ILL5, AT5G60630, AT2G27660, AT3G23840, JAL23, AT1G51790, AT3G27220, MPK12, FLA13, FAMT, sks9, TH7, AT3G52870, NAC103, MSRB9,
AT5G25450, ENODL1, AT3G05730, AT4G38560, XTH14, AT4G02170, AT3G47480, CRK12, AT1G22690, AT1G70810, MYB50, LACS1, PRP2, ERF71, AT1G23850, AT5G25840, AT1G51850, MDHAR, GSTU6, PR-1-LIKE, AT3G16660, AT2G16630, AT5G54970, LBD41, AT3G16530,
GH3.3, CYP81D1, SAPX, SK11, UGT85A1, AT5G19580, AT2G38240, PMT6, AT3G47540, CRK13, AT3G19430, AT3G42570, AT2G42360, BCAT-1, AT1G26530, AT1G10340, IOS1, AT5G01870, AT2G34700, MLO12, AT1G33811, AT5G15120, RHS19, RNS1, AT4G14480,
AT3G50010, AT2G39690, AT5G20180, BAM5, KCS13, LSH4, AT1G12845, AT5G05600, FMA, EXPA16, AT3G46280, AT2G04570, GSR 1, EXT12, ALMT12, AT2G18720, AT4G26010, AT5G44820, AT5G58390, AT3G62820, ENT6, CRK14, TI2, XTH12, EPF1,
MES1, SDD1, AT5G18430, AT4G03010, AT3G57760, AT2G36690

Authors: Liming Lai and Xijin Ge
Collection: Literature
